Complex: ABCB10-ABCB7-FECH ABC transporter
Organism: Homo sapiens
Complex Portal accession: CPX-8302
Assembly: Heterohexamer

Required for heme biosynthesis, incorporating iron into protoporphyrin IX and may also act as a mitochondrial matrix heme exporter. Also plays a role in cellular iron homeostasis.

Properties: Molecular weight 480 kDa

Gene Ontology: heme biosynthetic process (GO:0006783); mitochondrial membrane (GO:0031966); ATP-binding cassette (ABC) transporter complex (GO:0043190); ABC-type iron-sulfur cluster transporter activity (GO:0140481)

Components:
di-mu-sulfido-diiron (CHEBI:190135), 2 copies
ABCB7 (Iron-sulfur clusters transporter ABCB7, mitochondrial, UniProt O75027), 2 copies
FECH (Ferrochelatase, mitochondrial, UniProt P22830), 2 copies
ABCB10 (ATP-binding cassette sub-family B member 10, mitochondrial, UniProt Q9NRK6), 2 copies

EC: 4.98.1.1
Rhea reactions: RHEA:22584
Evidence: physical interaction evidence used in manual assertion (ECO:0000353); intact:EBI-40262711
References: PMID 30765471